Yilmaz2016 - Genome scale metabolic model - Caenorhabditis elegans (iCEL1273) (BioModels MODEL1604210000): Butanoate metabolism (indirect)
Organism: Caenorhabditis elegans
3 reactions and 3 genes.

- (S)-2-Hydroxyglutarate + NAD+ <-> 2-Oxoglutarate + NADH + H+ in the cytosol. alphaKG reductase, encoded by phdh-1.
- (S)-3-Hydroxybutanoate + 2-Oxoglutarate <-> Acetoacetate + (S)-2-Hydroxyglutarate in the mitochondria. (S)-3-Hydroxybutanoate:2-oxoglutarate oxidoreductase, encoded by hphd-1.
- (S)-3-Hydroxybutanoyl-CoA + H2O -> (S)-3-Hydroxybutanoate + CoA + H+ in the cytosol. (S) 3-hydroxybutyryl-CoA hydrolase, encoded by hach-1.

Genes: phdh-1, hphd-1, hach-1